Ftl1 (MGI:MGI:95589)
Organism: Mus musculus
Type: Gene Ontology causal activity model

Other statements:
- Ftl1 (located in autolysosome) [PMID 25327288]